Trans-Delta2-meromycolyl-ACP (cpd36273) in ModelSEED biochemistry

formula C17H27N3O9PR3S, charge 0; SMILES */C=C/C(=O)SCCNC(=O)CCNC(=O)[C@H](O)C(C)(C)COP(=O)([O-])OC[C@H]([NH2+]*)C(*)=O

Synonyms: O-(S-(2E)-enoylpantetheine-4'-phosphoryl)-L-serine residue; O-(S-trans-2,3-enoylpantetheine-4'-phosphoryl)-L-serine(1-) residue; O-[S-(2E)-2-enoylpantetheine-4'-phosphoryl]-L-serine(1-) residue; O-[S-(2E)-Delta(2)-meromycolylpantetheine-4'-phosphoryl]-L-serine residue; a trans-Delta(2)-meromycolyl-[ACP]; a trans-delta2-meromycolyl-[acp]; a trans-delta2-meromycolyl-[acyl-carrier-protein]

MetaCyc Trans-Delta2-meromycolyl-ACP; ChEBI 142234, 78784

Formed in:
- NAD + Meromycolyl-ACP <=> NADH + H+ + Trans-Delta2-meromycolyl-ACP (rxn47635)
- NAD + a 2,3-saturated meromycolyl-[ACP] <=> NADH + H+ + Trans-Delta2-meromycolyl-ACP (rxn54347)